Pathway figure: SFRP1 Negatively Modulates Pyroptosis of Fibroblast‐Like Synoviocytes in Rheumatoid Arthritis: A Review
Paper: SFRP1 Negatively Modulates Pyroptosis of Fibroblast‐Like Synoviocytes in Rheumatoid Arthritis: A Review. Ping Jiang, et al. Front Immunol. 2022;13:903475. PMC9251540, F3
Text mining of the figure suggests these Homo sapiens genes: NLRP3, IL1B, RAN, CASP4, CASP5, GSDMD

Caption: Cells pyroptosis mechanism. In the classical pathway, under the stimulation of bacteria, viruses and other signals, intracellular NLRs act as sensors to recognize these cognate ligand signals, and combine with the precursor of caspase1 through the adaptor protein ASC to form a multi-protein complex and activate caspase-1. Activated caspase-1 cleaves GSDMD to form a peptide segment containing the nitrogen-terminal active domain of GSDMD, which induces cell membrane perforation, cell rupture, release of contents, and inflammatory response. Moreover, activated caspase-1 also cleaves the precursors of IL-1β and IL-18 to form an active structure, which is released outside the cell, recruiting inflammatory cells to gather, expanding the inflammatory response and mediating cell pyroptosis. In the non-classical pathway, human caspase-4,5 and mouse caspase-11 can be directly activated by contact with bacterial LPS, then cleave GSDMD, and indirectly activate caspase-1, causing pyroptosis.
